# corticosterone
Type: metabolite

Targets:
- Glucocorticoid receptor [Nr3c1] (agonist, non-selective; pIC50 7.2; mouse; PMID 8282004, 10611474, 10747884)
- Mineralocorticoid receptor [NR3C2] (agonist; human)